Organism: Agrobacterium fabrum (strain C58 / ATCC 33970) (Agrobacterium tumefaciens (strain C58))

Sub-pathway: D-glyceraldehyde 3-phosphate and acetaldehyde from 2-deoxy-alpha-D-ribose 1-phosphate
Step 1 of 2: Phosphopentomutase, gene deoB (Atu0137), UniProt Q8UJ04, EC 5.4.2.7
  2-deoxy-alpha-D-ribose 1-phosphate = 2-deoxy-D-ribose 5-phosphate [RHEA:27658]
  alpha-D-ribose 1-phosphate = D-ribose 5-phosphate [RHEA:18793]
  Cofactors: Mn(2+)
  Location: Cytoplasm
  Function: Isomerase that catalyzes the conversion of deoxy-ribose 1-phosphate (dRib-1-P) and ribose 1-phosphate (Rib-1-P) to deoxy-ribose 5-phosphate (dRib-5-P) and ribose 5-phosphate (Rib-5-P), respectively.
  Evidence for the pathway: by sequence model
Step 2 of 2: Deoxyribose-phosphate aldolase, gene deoC (Atu0132), UniProt Q8UJ09, EC 4.1.2.4
  2-deoxy-D-ribose 5-phosphate = D-glyceraldehyde 3-phosphate + acetaldehyde [RHEA:12821]
  Location: Cytoplasm
  Evidence for the pathway: by sequence model

Pathway: 2-deoxy-D-ribose 1-phosphate degradation (carbohydrate degradation) in Agrobacterium fabrum (strain C58 / ATCC 33970) (Agrobacterium tumefaciens (strain C58)).
